Organism: Homo sapiens
Source: CellTypist, cell type

Members (56):
AICDA, CD19, CD22, CD24, CD27, CD40, CD74, CD79A, CR2, CTAG2, CXCR5, EBI3, FCRL2, FCRL3, FCRL4, FGR, GLYATL2, HBA2, HBG2, HCK, HLA-DQA2, HLA-DRA, HLA-DRB1, IGHA1, IGHD, IGHM, IGKC, ITGAX, JCHAIN, KIAA0087, MIR155HG, MKI67, MS4A1, MT-ND3, MT-RNR2, MYO1C, OR2A25, PCLAF, POU2AF1, PTMA, RACK1, RGS13, RPL41, RPS17, SELE, SOX5, SUGCT, SYCP1, TBX21, TCL1A
TNFRSF13B, TRBV10-2, TRBV11-3, TRIM71, WARS1, YBX3

Category: B cells